IMP + Pyrophosphate = Hypoxanthine + D-5-Phospho-ribosyl 1-diphosphate ( Purine nucleotides and Nucleosides metabolism )

Organism: Homo sapiens
Source: INOH (Pathway Commons 12) MI0030859

Steps:

Step 1. Transference
Inputs: Hypoxanthine + D-5-Phospho-ribosyl 1-diphosphate
Outputs: IMP + Pyrophosphate
Reversible.
Location: cell
Catalysed by: HPRT1
Where:
  D-5-Phospho-ribosyl 1-diphosphate = 5-O-phosphono-alpha-D-ribofuranosyl diphosphate
Follows, from another pathway: IMP + H2O = 5'-Phospho-ribosyl-4-carboxamido-5-formamido-imidazole ( Purine nucleotides and Nucleosides metabolism ); Inosine + Orthophosphate = Hypoxanthine + D-Ribose 1-phosphate ( Purine nucleotides and Nucleosides metabolism )

Genes (1): HPRT1